Organism: Homo sapiens
Source: DIANA-TarBase

Experimentally supported targets (13):
- AKAP11 (A-kinase anchoring protein 11)
- ATP2B1 (ATPase plasma membrane Ca2+ transporting 1)
- CLASP1 (cytoplasmic linker associated protein 1)
- CLNK (cytokine dependent hematopoietic cell linker)
- ETV6 (ETS variant transcription factor 6)
- KAT6A (lysine acetyltransferase 6A)
- NR3C1 (nuclear receptor subfamily 3 group C member 1)
- NSD1 (nuclear receptor binding SET domain protein 1)
- PTAR1 (protein prenyltransferase alpha subunit repeat containing 1)
- TRAPPC6B (trafficking protein particle complex subunit 6B)
- UBLCP1 (ubiquitin like domain containing CTD phosphatase 1)
- ZBTB41 (zinc finger and BTB domain containing 41)
- ZNF445 (zinc finger protein 445)

microRNA: hsa-miR-4423-3p
